Organism: Homo sapiens
Source: PhosphoSitePlus regulatory sites

Modified sites with a known effect (5):
- S110 phosphorylation: SDKKEKKsFSLEEKS | function: protein degradation; ubiquitination | PMID 20573420
- S117 phosphorylation: SFSLEEKsKISKNRV | function: protein degradation; ubiquitination | PMID 20573420
- T141 phosphorylation: DLSSRSKtDLDCIFG | function: protein degradation; ubiquitination | PMID 20573420
- S226 phosphorylation: ATGKDVEsYLQPKAK | function: protein degradation; ubiquitination | PMID 20573420
- T317 phosphorylation: EDATLEEtLVKKKKK | function: protein degradation; ubiquitination | PMID 20573420

Protein: PINX1 (PIN2 (TERF1) interacting telomerase inhibitor 1)
Protein type: Inhibitor; Nucleolus; Tumor suppressor
UniProt: Q96BK5
